MNXR198987: L-serine:[L-seryl-carrier protein] ligase (AMP-forming)

Reaction: diphosphate + L-Seryl-[peptidyl-carrier protein] + AMP = Peptidyl-carrier protein + ATP + L-serine
Not balanced or not checked.
Compounds:
- diphosphate (MNXM11; chebi:33019), HO7P2, charge -3, SMILES [H]OP(=O)([O-])OP(=O)([O-])[O-]
- L-Seryl-[peptidyl-carrier protein] (MNXM1562486; keggC:C22390), C3H6NO2S*, charge 0, SMILES [*]SC(=O)[C@@H](N)CO
- AMP (MNXM728294; chebi:456215), C10H12N5O7P, charge -2, SMILES NC1=NC=NC2=C1N=CN2[C@@H]1O[C@H](COP(=O)([O-])[O-])[C@@H](O)[C@H]1O
- Peptidyl-carrier protein (MNXM162583; keggC:C21097), H4S*, charge 0, SMILES [H]S[*]([H])([H])[H]
- ATP (MNXM3; chebi:30616), C10H12N5O13P3, charge -4, SMILES NC1=NC=NC2=C1N=CN2[C@@H]1O[C@H](COP(=O)([O-])OP(=O)([O-])OP(=O)([O-])[O-])[C@@H](O)[C@H]1O
- L-serine (MNXM737787; chebi:33384), C3H7NO3, charge 0, SMILES [NH3+][C@@H](CO)C(=O)[O-]
EC numbers: 6.2.1.72 (L-serine--[L-seryl-carrier protein] ligase)

The same reaction in each source database:
- KEGG R12781 (L-serine:[L-seryl-carrier protein] ligase (AMP-forming)): ATP + L-Serine + Peptidyl-carrier protein <=> AMP + Diphosphate + L-Seryl-[peptidyl-carrier protein]
